HSPA9 (Homo sapiens): relations recorded in PhosphoSitePlus

HSPA9 has its phosphorylation controlled by TTK [PMID 17573779].